Pathway: UMP biosynthesis via salvage pathway
Organism: Lactococcus lactis subsp. lactis (strain IL1403) (Streptococcus lactis)

Class: Pyrimidine metabolism

Sub-pathway: UMP from uracil
Step 1 of 1: Uracil phosphoribosyltransferase, gene upp (LL1914), UniProt Q9CEC9, EC 2.4.2.9
  UMP + diphosphate = 5-phospho-alpha-D-ribose 1-diphosphate + uracil [RHEA:13017]
  Cofactors: Mg(2+)
  Regulation: Allosterically activated by GTP.
  Evidence for the pathway: by sequence model

Sub-pathway: UMP from uridine
Step 1 of 1: Uridine kinase, gene udk (LL1660), UniProt Q9CF21, EC 2.7.1.48
  uridine + ATP = UMP + ADP + H(+) [RHEA:16825]
  cytidine + ATP = CMP + ADP + H(+) [RHEA:24674]
  Location: Cytoplasm
  Evidence for the pathway: by sequence model
